Glycan: (Gal)7 (LFuc)2
KEGG glycan G05113

[Properties]
  Mass: 1445.3
  Composition: (Gal)7 (LFuc)2

[Cross-references]
  CCSD
  GlyTouCan: G11778UD
  JCGGDB: JCGG-STR011427
